C4 photosynthesis pathway of drought-tolerant crops
Advancements in Sustainable Livestock Feed: Harnessing Drought-Tolerant Crops. Sipho Tonisi, et al. Animals (Basel). 2026 Mar;16(5). PMC12985175, F2

C4 photosynthesis pathway of drought-tolerant crops. Abbreviations of metabolites; PEP = phosphoenolpyruvate, NADP = Nicotinamide Adenine Dinucleotide Phosphate, 3-PGA = 3-Phosphoglyceric acid, G3P = Glyceraldehyde 3-phosphate, RuBp = Ribulose 1,5-bisphosphate. Created in BioRender. SPAR (2026) https://BioRender.com/0v9dxll (accessed on 23 February 2026)
